iRC1080: Pentose phosphate pathway;Carbon fixation
Organism: Chlamydomonas reinhardtii
4 reactions and 3 genes.

1. Ribose-5-phosphate isomerase, EC 5.3.1.6
   Alpha-D-Ribose 5-phosphate <-> D-Ribulose 5-phosphate  (chloroplast)
   Genes: CRv4_Au5_s3_g10896_t1

2. D-Ribulose-5-Phosphate 3-Epimerase, EC 5.1.3.1
   D-Ribulose 5-phosphate <-> D-Xylulose 5-phosphate  (chloroplast)
   Genes: CRv4_Au5_s12_g3309_t1

3. Transketolase 1, EC 2.2.1.1
   Alpha-D-Ribose 5-phosphate + D-Xylulose 5-phosphate <-> Glyceraldehyde 3-phosphate + Sedoheptulose 7-phosphate  (chloroplast)
   Genes: CRv4_Au5_s2_g8409_t1

4. Transketolase 2, EC 2.2.1.1
   D-Erythrose 4-phosphate + D-Xylulose 5-phosphate <-> Beta-D-Fructose 6-phosphate + Glyceraldehyde 3-phosphate  (chloroplast)
   Genes: CRv4_Au5_s2_g8409_t1

Genes: CRv4_Au5_s12_g3309_t1, CRv4_Au5_s3_g10896_t1, CRv4_Au5_s2_g8409_t1